Se-Methylselenomethionine (cpd03391) in ModelSEED biochemistry

formula C6H14NO2Se, charge 1, mass 211.0; SMILES C[Se+](C)CC[C@H]([NH3+])C(=O)[O-]; InChIKey QALHNGMTIIHGNI-YFKPBYRVSA-O

Synonyms: Se-Me L-selenomethionine; Se-methyl Se-L-Met; Se-methyl selenomethionine; Se-methyl-Se-L-methionine; Se-methyl-methionine; Se-methylmethionine; Se-methylseleno-L-methionine; Se-Me selenomethionine

KEGG C05690; MetaCyc CPD-12025

Formed in:
- S-Adenosyl-L-methionine + Selenomethionine <=> S-Adenosyl-homocysteine + Se-Methylselenomethionine (rxn03265, EC 2.1.1.12)
- Dimethyl selenide => Se-Methylselenomethionine (rxn21364)
Consumed in:
- H+ + Se-Methylselenomethionine => CO2 + DMSeP-amine (rxn23137)
- H2O + Se-Methylselenomethionine <=> NH3 + H+ + 2-Oxobutyrate + Dimethyl selenide (rxn58344)